Organism: Escherichia coli O127:H6 (strain E2348/69 / EPEC)

Member: Chitooligosaccharide deacetylase, gene chbG (E2348C_1861), UniProt B7USB4, EC 3.5.1.105
  N,N'-diacetylchitobiose + H2O = N-acetyl-beta-D-glucosaminyl-(1->4)-D-glucosamine + acetate [RHEA:27469]
  diacetylchitobiose-6'-phosphate + H2O = N'-monoacetylchitobiose-6'-phosphate + acetate [RHEA:35083]
  Cofactors: Mg(2+)
  Location: Cytoplasm
  Function: Involved in the degradation of chitin. ChbG is essential for growth on the acetylated chitooligosaccharides chitobiose and chitotriose but is dispensable for growth on cellobiose and chitosan dimer, the deacetylated form of chitobiose. Deacetylation of chitobiose-6-P and chitotriose-6-P is necessary for both the activation of the chb promoter by the regulatory protein ChbR and the hydrolysis of phosphorylated beta-glucosides by the phospho-beta-glucosidase ChbF. Catalyzes the removal of only one acetyl group from chitobiose-6-P to yield monoacetylchitobiose-6-P, the inducer of ChbR and the substrate of ChbF.
  Evidence for the pathway: by sequence model

Pathway: chitin degradation (glycan degradation) in Escherichia coli O127:H6 (strain E2348/69 / EPEC).
